Organism: Vibrio campbellii (strain ATCC BAA-1116)

Member: Cysteine desulfurase IscS, gene iscS (VIBHAR_01055), UniProt A7MU48, EC 2.8.1.7
  (sulfur carrier)-H + L-cysteine = (sulfur carrier)-SH + L-alanine [RHEA:43892]
  Cofactors: pyridoxal 5'-phosphate
  Location: Cytoplasm
  Function: Master enzyme that delivers sulfur to a number of partners involved in Fe-S cluster assembly, tRNA modification or cofactor biosynthesis. Catalyzes the removal of elemental sulfur atoms from cysteine to produce alanine. Functions as a sulfur delivery protein for Fe-S cluster synthesis onto IscU, an Fe-S scaffold assembly protein, as well as other S acceptor proteins.
  Evidence for the pathway: by sequence model

Pathway: iron-sulfur cluster biosynthesis (cofactor biosynthesis) in Vibrio campbellii (strain ATCC BAA-1116).
